4,3-alpha-glucanotransferase
EC 2.4.1.390
Class: Transferases > Glycosyltransferases > Hexosyltransferases
Systematic name: (1->4)-alpha-D-glucan:(1->4)/(1->3)-alpha-D-glucan 3-alpha-D-glucosyltransferase
Also called: gtfB (gene name) (ambiguous)

Reaction:
formation of a mixed (1->4)/(1->3)-alpha-D-glucan from (1->4)-alpha-D-glucans

Comment:
The enzyme, characterized from the bacterium Lactobacillus fermentum NCC 2970, possesses hydrolysis and transglycosylase activities on malto-oligosaccharides with a degree of polymerization of at least 6, as well as polymers such as amylose, potato starch, and amylopectin. The enzyme, which belongs to glycoside hydrolase 70 (GH70) family, attaches the glucosyl residues by alpha(1->3) linkages in both linear and branched orientations. While capable of forming large polymers, the enzyme produces mainly oligosaccharides in vitro.

Orthologs:
4,3-alpha-glucanotransferase (gtfB, K26285)

History:
EC 2.4.1.390 created 2022

References:
Gangoiti J et al. 4,3-alpha-Glucanotransferase, a novel reaction specificity in glycoside hydrolase family 70 and clan GH-H. Sci Rep 7:39761 (2017) PMID:28059108
Pijning T et al. Insights into Broad-Specificity Starch Modification from the Crystal Structure of Limosilactobacillus Reuteri NCC 2613 4,6-alpha-Glucanotransferase GtfB. J Agric Food Chem 69:13235-13245 (2021) PMID:34708648
